EC 4.3.1.24: phenylalanine ammonia-lyase (BRENDA) (part 1 of 7)
Reaction: L-phenylalanine = trans-cinnamate + NH3
Class: Lyases > Carbon-nitrogen lyases > Ammonia-lyases
Synonyms: AtPAL 1, AtPAL 2, AtPAL 3, AtPAL 4, AvPAL, DcPAL1, EC 4.3.1.5, EncP, L-phenylalanine ammonia-lyase, L-phenylalanine-ammonia lyase, LsPAL1, More, PAL, PAL-CLEA, PAL1, PAL2, PAL3, PAL3a, PAL3b, PAL4, PAL5, PAL6, PALrs1, phenylalanine ammonia lyase, phenylalanine ammonia-lyase, phenylalanine ammonia-lyase 1, phenylalanine ammonia-lyase 2, phenylalanine ammonia-lyase 3, phenylalanine ammonia-lyase 4, RgPAL, RxPAL, TcPAL
BRENDA pathways: phenylpropanoid biosynthesis; suberin monomers biosynthesis
KEGG pathways: Biosynthesis of secondary metabolites; Phenylalanine metabolism; Phenylpropanoid biosynthesis; Tyrosine metabolism
MetaCyc pathways: avenanthramide biosynthesis; benzoate biosynthesis II (CoA-independent, non-beta-oxidative); cinnamoyl-CoA biosynthesis; coumarins biosynthesis (engineered); ephedrine biosynthesis; naringenin biosynthesis (engineered); phenylpropanoid biosynthesis, initial reactions; rosmarinic acid biosynthesis I; suberin monomers biosynthesis

Bolwell, G.P.; Rodgers, M.W. L-phenylalanine ammonia-lyase from French bean (Phaseolus vulgaris L.). Characterization and differential expression of antigenic multiple Mr forms (1991), Biochem. J., 279, 231-236.
Organisms: Phaseolus vulgaris
Protein: multiple MW-forms: 83000 Da and 77000 Da
Natural substrates and products: the 83000 Da enzyme form may be constitutive and involved in the low-level accumulation of phenolics in most cell types, the 77000 Da enzyme form is rapidly induced during elicitor action, wounding or cytokinin-induced xylogenesis as a key regulatory enzyme involved in the synthesis of phenolics under stress conditions or during differentiation
Substrates and products: L-Phe -> (E)-cinnamate + NH3
Source tissue: cell culture; cell suspension culture
Subunits: x * 77000, multiple MW-forms: 83000 Da and 77000 Da, SDS-PAGE; x * 83000, multiple MW-forms: 83000 Da and 77000 Da, SDS-PAGE
Molecular weight: 77000 Da (x * 77000, multiple MW-forms: 83000 Da and 77000 Da, SDS-PAGE); 83000 Da (x * 83000, multiple MW-forms: 83000 Da and 77000 Da, SDS-PAGE)

Koukol, J.; Conn, E.E. The metabolism of aromatic compounds in higher plants. IV. Purification and properties of the phenylalanine deaminase of Hordeum vulgare (1961), J. Biol. Chem., 236, 2692-2698.
Organisms: Hordeum vulgare, Lupinus sp., Medicago sativa, Melilotus officinalis, Oryza sativa, Pisum sativum
Protein: L. var. Aravat [Hordeum vulgare]
Substrates and products: L-Phe -> (E)-cinnamate + NH3 [Lupinus sp., Pisum sativum, Medicago sativa, Oryza sativa, Melilotus officinalis]; L-Phe -> (E)-cinnamate + NH3 (no activity with D-Phe) [Hordeum vulgare]
Inhibitors (-): 3,4-dihydroxyphenyl-DL-Ala [Hordeum vulgare]; 4-coumarate (trans-p-coumarate, competitive) [Hordeum vulgare]; 4-coumarate [Medicago sativa, Oryza sativa]; beta-phenyl-DL-Ser [Hordeum vulgare]; Ca2+ (CaCl2, 1 mM, 57% inhibition) [Hordeum vulgare]; Cd2+ (CdCl2, 1 mM, 100% inhibition) [Hordeum vulgare]; Cinnamic acid (trans-cinnamic acid) [Hordeum vulgare]; Cinnamic acid [Medicago sativa, Oryza sativa]; CN- (KCN, 1 mM, 85% inhibition) [Hordeum vulgare]; Cu2+ (CuSO4, 1 mM, 18% inactivation) [Hordeum vulgare]; GSH [Hordeum vulgare]; Hg2+ (HgCl2, 0.01 mM, 100% inhibition) [Hordeum vulgare]; iodoacetamide [Hordeum vulgare]; L-Cys [Hordeum vulgare]; p-chloromercuriphenylsulfonic acid [Hordeum vulgare]; Tyr (competitive; L-Tyr) [Hordeum vulgare]; Tyr [Medicago sativa]; Zn2+ (ZnSO4, 1 mM, 32% inhibition) [Hordeum vulgare]
KM: 1.7 mM for L-Phe [Hordeum vulgare]
pH optimum: 8.8-9.2 [Hordeum vulgare, Medicago sativa]
pH range: 7-10.5 (pH 7: about 35% of maximal activity, pH 10.5: about 70% of maximal activity) [Hordeum vulgare]
Storage: -10°C, 25% loss of activity after 3.5 months [Hordeum vulgare]

Havir, E.A.; Hanson, K.R. L-Phenylalanine ammonia-lyase (maize and potato). Evidence that the enzyme is composed of four subunits (1973), Biochemistry, 12, 1583-1591.
Organisms: Solanum tuberosum, Zea mays
Substrates and products: L-Phe -> (E)-cinnamate + NH3 [Zea mays, Solanum tuberosum]
Source tissue: leaf (sheath tissue of shoots) [Zea mays]; shoot [Zea mays]; tuber [Solanum tuberosum]
Subunits: x * 83000, SDS-PAGE [Zea mays, Solanum tuberosum]
Molecular weight: 83000 Da (x * 83000, SDS-PAGE) [Zea mays, Solanum tuberosum]

Camm, E.L.; Towers, G.H.N. Phenylalanine ammonia lyase (1973), Phytochemistry, 12, 961-973.
Organisms: Avena sativa, Hordeum vulgare, Ipomoea batatas, Nicotiana tabacum, Pisum sativum, Pteridium aquilinum, Quercus pedunculata, Rhodotorula glutinis, Rhodotorula texensis, Sporobolomyces roseus, Streptomyces verticillatus, Tulipa hybrid cultivar, Ustilago hordei, Solanum tuberosum
Protein: 2 enzyme forms which are not interconvertible [Solanum tuberosum]
Substrates and products: chlorophenylalanine -> ? [Streptomyces verticillatus]; fluorophenylalanine -> trans-(4-fluoro)cinnamate + NH3 [Streptomyces verticillatus]; L-Phe -> (E)-cinnamate + NH3 [Hordeum vulgare, Pisum sativum, Solanum tuberosum, Nicotiana tabacum, Avena sativa, Rhodotorula glutinis, Tulipa hybrid cultivar, Streptomyces verticillatus, Rhodotorula texensis, Sporobolomyces roseus, Ustilago hordei, Pteridium aquilinum, Ipomoea batatas, Quercus pedunculata]; L-tyrosine -> p-coumarate + NH3 [Rhodotorula glutinis]; L-tyrosine -> p-coumarate + NH3 (no activity) [Solanum tuberosum, Nicotiana tabacum, Streptomyces verticillatus, Ustilago hordei, Pteridium aquilinum]
Inhibitors (-): 4-coumarate [Rhodotorula glutinis, Ustilago hordei]; Cinnamic acid [Avena sativa, Hordeum vulgare, Solanum tuberosum, Sporobolomyces roseus, Streptomyces verticillatus, Ustilago hordei]; CN- [Hordeum vulgare]; CN- (irreversible) [Nicotiana tabacum, Rhodotorula glutinis, Solanum tuberosum, Streptomyces verticillatus]; D-Phe [Rhodotorula glutinis, Solanum tuberosum]; fluorophenylalanine [Avena sativa, Ipomoea batatas, Streptomyces verticillatus]; His [Streptomyces verticillatus]; NaBH4 (irreversible) [Nicotiana tabacum, Rhodotorula glutinis, Solanum tuberosum, Streptomyces verticillatus]; o-coumarate [Nicotiana tabacum]; Tyr [Hordeum vulgare, Ipomoea batatas, Nicotiana tabacum]
KM: 0.03 mM for L-Phe (tissue culture) [Nicotiana tabacum]; 0.052 mM for L-Phe (at low substrate concentrations) [Pisum sativum]; 0.16 mM for L-Phe [Streptomyces verticillatus]; 0.22 mM for L-Phe [Nicotiana tabacum]; 0.4 mM for L-Phe [Sporobolomyces roseus]; 0.45 mM for L-Phe [Ustilago hordei]; 0.8 mM for L-Phe (at high substrate concentrationas) [Pisum sativum]; 2.1 mM for L-Phe [Rhodotorula glutinis]; 15 mM for L-Phe [Rhodotorula texensis]
Source tissue: anther [Tulipa hybrid cultivar]
Molecular weight: 226000 Da [Streptomyces verticillatus]; 330000 Da [Solanum tuberosum]
pH optimum: 8-8.6 [Nicotiana tabacum]; 8.5 [Streptomyces verticillatus]; 8.5-9.5 [Ipomoea batatas]; 8.7 [Solanum tuberosum, Sporobolomyces roseus]; 8.8 [Ustilago hordei]; 8.8 (tissue culture) [Nicotiana tabacum]; 9 [Rhodotorula glutinis, Rhodotorula texensis]

Pridham, J.B.; Woodhead, S. Multimolecular forms of phenylalanine-ammonia lyase in Alternaria (1974), Biochem. Soc. Trans., 2, 1070-1072.
Organisms: Alternaria sp.
Protein: 2 different enzyme forms are isolated after 68 h and after 116 h: PAL68 and PAL116
Natural substrates and products: key enzyme in the formation of a variety of phenolic compounds
Substrates and products: L-Phe -> (E)-cinnamate + NH3
Inhibitors (-): 4-coumarate (inhibition of enzyme form PAL116, no inhibition of enzyme form PAL68); benzoate (uncompetitive inhibition of enzyme form PAL68, non-competitive inhibition of enzyme form PAL116); Cinnamic acid (enzyme form PAL116 is inhibited, no inhibition of enzyme form PAL68); p-hydroxybenzoate (inhibition of enzyme form PAL116, no inhibition of enzyme form P68)
KM: 0.5 mM for L-Phe; 0.7 mM for L-Phe
Source tissue: mycelium (2 different enzyme forms are isolated after 68 h and after 116 h: PAL68 and PAL116)
Molecular weight: 380000 Da (enzyme form PAL116, gel filtration); 560000 Da (enzyme form PAL68, gel filtration)
pH optimum: 8.2 (enzyme form PAL68); 8.8 (enzyme form PAL116)

Hanson, K.R.; Havir, E.A. Phenylalanine ammonia-lyase (1981), Biochem. Plants, 7, 577-625.
Organisms: Avena sativa, Cucumis sativus, Dunaliella marina, Fagopyrum esculentum, Glycine max, Helianthus annuus, Hordeum vulgare, Ipomoea batatas, Nasturtium officinale, Petroselinum crispum, Petunia x hybrida, Quercus pedunculata, Rhizoctonia solani, Ricinus communis, Sinapis alba, Solanum tuberosum, Sorghum bicolor, Spinacia oleracea, Streptomyces verticillatus, Triticum aestivum, Tropaeolum majus, Zea mays
Substrates and products: L-Phe -> (E)-cinnamate + NH3 [Triticum aestivum, Hordeum vulgare, Spinacia oleracea, Zea mays, Solanum tuberosum, Glycine max, Petroselinum crispum, Avena sativa, Ricinus communis, Cucumis sativus, Sorghum bicolor, Helianthus annuus, Petunia x hybrida, Fagopyrum esculentum, Sinapis alba, Rhizoctonia solani, Streptomyces verticillatus, Ipomoea batatas, Quercus pedunculata, Tropaeolum majus, Nasturtium officinale, Dunaliella marina]
KM: influence of assay conditions on the Km-value [Helianthus annuus]; 0.0065 mM for L-Phe (at low substrate concentrations) [Glycine max]; 0.011 mM for L-Phe (at low substrate concentrations) [Ipomoea batatas]; 0.016 mM for L-Phe (at high substrate concentrations) [Ipomoea batatas]; 0.029 mM for L-Phe (at low substrate substrate concentrations) [Zea mays]; 0.032 mM for L-Phe (at low concentrations) [Petroselinum crispum]; 0.038 mM for L-Phe (at low substrate concentrations) [Solanum tuberosum]; 0.043 mM for L-Phe (at low substrate concentrations) [Cucumis sativus]; 0.044 mM for L-Phe (at low substrate concentrations) [Triticum aestivum]; 0.078 mM for L-Phe (at high substrate concentrations) [Glycine max]; 0.091 mM for L-Phe (at high substrate concentrations) [Triticum aestivum]; 0.15 mM for L-Phe [Sinapis alba]; 0.16 mM for L-Phe [Streptomyces verticillatus]; 0.18 mM for L-Phe (at low substrate concentrations) [Rhizoctonia solani]; 0.24 mM for L-Phe (at high substrate concentrations) [Petroselinum crispum]; 0.26 mM for L-Phe (at high substrate concentrations) [Solanum tuberosum]; 0.27 mM for L-Phe [Helianthus annuus]; 0.27 mM for L-Phe (at high substrate concentrations) [Zea mays]; 0.29 mM for L-Phe (at high substrate concentrations) [Cucumis sativus]; 5 mM for L-Phe (at high substrate concentrations) [Rhizoctonia solani]
Localisation: chloroplast [Hordeum vulgare, Spinacia oleracea, Zea mays, Ricinus communis, Helianthus annuus, Petunia x hybrida, Tropaeolum majus, Nasturtium officinale, Dunaliella marina]; etioplast [Hordeum vulgare, Avena sativa]; glyoxysome [Quercus pedunculata]; microsome [Solanum tuberosum, Cucumis sativus, Sorghum bicolor, Fagopyrum esculentum, Quercus pedunculata]; mitochondrion [Ricinus communis, Quercus pedunculata]; peroxisome [Spinacia oleracea, Ricinus communis, Helianthus annuus]; thylakoid [Zea mays, Ricinus communis, Helianthus annuus, Tropaeolum majus, Nasturtium officinale, Dunaliella marina]
Subunits: x * 80000, SDS-PAGE [Glycine max, Ipomoea batatas]; x * 83000, SDS-PAGE [Zea mays, Solanum tuberosum, Petroselinum crispum]; x * 70000 + x * 90000, SDS-PAGE [Rhizoctonia solani]; x * 75000 + x * 80000, SDS-PAGE [Triticum aestivum]
Molecular weight: 70000 Da (x * 70000 + x * 90000, SDS-PAGE) [Rhizoctonia solani]; 75000 Da (x * 75000 + x * 80000, SDS-PAGE) [Triticum aestivum]; 80000 Da (x * 80000, SDS-PAGE) [Glycine max, Ipomoea batatas]; 80000 Da (x * 75000 + x * 80000, SDS-PAGE) [Triticum aestivum]; 83000 Da (x * 83000, SDS-PAGE) [Zea mays, Solanum tuberosum, Petroselinum crispum]; 90000 Da (x * 70000 + x * 90000, SDS-PAGE) [Rhizoctonia solani]; 226000 Da [Streptomyces verticillatus]; 275000-330000 Da [Ipomoea batatas]; 306000 Da [Zea mays]; 316000 Da [Cucumis sativus]; 320000 Da [Triticum aestivum]; 330000 Da [Solanum tuberosum, Glycine max, Petroselinum crispum, Rhizoctonia solani]
pH optimum: 7.7 [Zea mays]

Monge, R.I.; Lara, M.; Lopez-Munguia, A. Purification and stabilization of phenylalanine ammonia lyase from Sporidiobolus pararoseus (1995), Biotechnol. Tech., 9, 423-428.
Organisms: Sporidiobolus pararoseus
Substrates and products: L-Phe -> (E)-cinnamate + NH3
KM: 0.314 mM for L-Phe (at 30°C); 0.485 mM for L-Phe (40°C)
Source tissue: mycelium (NRRL Y5484)
Subunits: x * 75000, SDS-PAGE
Molecular weight: 75000 Da (x * 75000, SDS-PAGE)
Thermal stability: 60 °C (20% glycerol increases half-life from 0.78 h to 1.4 h)

Nagai, N.; Kojima, Y.; Shimosaka, M.; Okazaki, M. Effects of kinetin on L-phenylalanine ammonia-lyase activity in tobacco cell culture (1988), Agric. Biol. Chem., 52, 2617-2619.
Organisms: Nicotiana tabacum
Substrates and products: L-Phe -> (E)-cinnamate + NH3
KM: 0.011 mM for L-Phe (two different Km-values: 0.011 mM and 0.055 mM); 0.055 mM for L-Phe (two different Km-values: 0.011 mM and 0.055 mM)
Source tissue: cell culture (kinetin-treated and untreated cells)
Subunits: tetramer (4 * 70000)
Molecular weight: 70000 Da (4 * 70000); 280000 Da
pH optimum: 8.8-9
Temperature optimum: 35 °C

Chen, R.Y.; Chang, T.C.; Liu, M.S. Phenylalanine ammonia-lyase of bamboo shoots (1988), Agric. Biol. Chem., 52, 2137-2142.
Organisms: Bambusa oldhamii
Substrates and products: L-Phe -> (E)-cinnamate + NH3
Subunits: x * 86000, SDS-PAGE
Molecular weight: 86000 Da (x * 86000, SDS-PAGE); 360000 Da (non-denaturing PAGE)

Given, N.K.; Venis, M.A.; Grierson, D. Purification and properties of phenylalanine ammonia-lyase from strawberry fruit and its synthesis during ripening (1988), J. Plant Physiol., 133, 31-37.
Organisms: Fragaria x ananassa
Substrates and products: L-Phe -> (E)-cinnamate + NH3
Source tissue: fruit
Subunits: x * 72000, SDS-PAGE
Molecular weight: 72000 Da (x * 72000, SDS-PAGE); 266000 Da (gel filtration)

Havir, E.A. L-Phenylalanine ammonia-lyase from soybean cell suspension cultures (1987), Methods Enzymol., 142, 248-253.
Organisms: Glycine max
Substrates and products: L-Phe -> (E)-cinnamate + NH3
KM: 0.0065 mM for L-Phe (at low substrate concentrations); 0.078 mM for L-Phe (at high substrate concentrations)
Specific activity: 0.425 µmol/min/mg
Source tissue: cell culture; cell suspension culture
Subunits: tetramer (4 * 86000, SDS-PAGE)
Molecular weight: 86000 Da (4 * 86000, SDS-PAGE); 330000 Da
Application: analysis (useful for determining Phe or removing Phe from mammalian systems)

Havir, E.A. Phenylalanine ammonia-lyase: purification and characterization from soybean cell suspension cultures (1981), Arch. Biochem. Biophys., 211, 556-563.
Organisms: Glycine max
Substrates and products: L-Phe -> (E)-cinnamate + NH3; L-tyrosine -> p-coumarate + NH3 (no activity)
Specific activity: 0.425 µmol/min/mg
Source tissue: cell culture; cell suspension culture
Subunits: tetramer (4 * 86000, SDS-PAGE)
Molecular weight: 86000 Da (4 * 86000, SDS-PAGE)
Storage: 6°C, almost complete loss of cooperativity after 7 days

Gupta, S.; Acton, G.J. Purification to homogeneity and some properties of L-phenylalanine ammonia-lyase of irradiated mustard (Sinapis alba L.) cotyledons (1979), Biochim. Biophys. Acta, 570, 187-197.
Organisms: Sinapis alba
Substrates and products: L-Phe -> (E)-cinnamate + NH3; L-tyrosine -> p-coumarate + NH3 (no activity)
Inhibitors (-): putative non-diffusible inhibitor
KM: 0.154 mM for L-Phe
Source tissue: cotyledon
Subunits: tetramer (4 * 55000, SDS-PAGE)
Molecular weight: 55000 Da (4 * 55000, SDS-PAGE); 225000 Da (non-denaturing gradient PAGE); 255000 Da (gel filtration)
pH optimum: 8.6

Kalghatgi, K.K.; Rao, P.V.S. Microbial L-phenylalanine ammonia-lyase. Purification, subunit structure and kinetic properties of the enzyme from Rhizoctonia solani (1975), Biochem. J., 149, 65-72.
Organisms: Rhizoctonia solani
Substrates and products: 3,4-dihydroxyphenylalanine -> ? (29% of the activity with L-Phe); fluorophenylalanine -> trans-(4-fluoro)cinnamate + NH3 (p-fluorophenylalanine, 31% of the activity with L-Phe, o-fluorophenylalanine, 14% of the activity with L-Phe); L-Phe -> (E)-cinnamate + NH3; L-tyrosine -> p-coumarate + NH3 (m-Tyr, 10% of the activity with L-Phe); L-tyrosine -> p-coumarate + NH3 (L-Tyr, 15% of the activity with L-Phe)
Inhibitors (-): 2-mercaptoethanol (slight); 4-coumarate; caffeate; CN- (irreversible; NaCN); D-Phe; dihydrocaffeic acid; dithiothreitol (slight); GSH (slight); L-Cys (slight); NaBH4 (irreversible); NaHSO3 (irreversible); p-chloromercuribenzoate (slight); phenylpyruvate
Subunits: tetramer (alpha2,beta2, 2 * 70000 + 2 * 90000, SDS-PAGE)
Molecular weight: 70000 Da (alpha2,beta2, 2 * 70000 + 2 * 90000, SDS-PAGE); 90000 Da (alpha2,beta2, 2 * 70000 + 2 * 90000, SDS-PAGE); 330000 Da (gel filtration); 340000 Da (density gradient centrifugation)
pH optimum: 8.7-8.9
Temperature optimum: 44-46 °C

Jangaard, N.O. The characterization of phenylalanine ammonia-lyase from several plant species (1974), Phytochemistry, 13, 1765-1768.
Organisms: Amaranthus retroflexus, Cenchrus americanus, Cyperus esculentus, Digitaria sanguinalis, Gossypium hirsutum, Ipomoea purpurea, Pteridium sp., Setaria viridis, Triticum aestivum, Xanthium pennsylvanicum
Substrates and products: L-Phe -> (E)-cinnamate + NH3 [Triticum aestivum, Gossypium hirsutum, Xanthium pennsylvanicum, Cyperus esculentus, Digitaria sanguinalis, Cenchrus americanus, Setaria viridis, Amaranthus retroflexus, Pteridium sp., Ipomoea purpurea]

Iredale, S.E.; Smith, H. Properties of phenylalanine ammonia-lyase extracted from Cucumis sativus hypocotyls (1974), Phytochemistry, 13, 575-583.
Organisms: Cucumis sativus
Substrates and products: L-Phe -> (E)-cinnamate + NH3
Inhibitors (-): Cinnamic acid (competitive; trans-cinnamic acid); D-Phe; gallic acid (mixed inhibition); kaempferol (mixed inhibition); o-coumarate (competitive); quercetin (mixed inhibition)
KM: 0.043 mM for L-Phe; 0.29 mM for L-Phe
Source tissue: hypocotyl

Nari, J.; Mouttet, C.; Pinna, M.H.; Ricard, J. Some physico-chemical properties of L-phenylalanine ammonia-lyase of wheat seedlings (1972), FEBS Lett., 23, 220-224.
Organisms: Triticum aestivum
Substrates and products: L-Phe -> (E)-cinnamate + NH3
Source tissue: seedling
Subunits: tetramer (alpha2,beta2, 2 * 75000 + 2 * 85000, SDS-PAGE)
Molecular weight: 75000 Da (alpha2,beta2, 2 * 75000 + 2 * 85000, SDS-PAGE); 85000 Da (alpha2,beta2, 2 * 75000 + 2 * 85000, SDS-PAGE); 320000 Da (gel filtration)

Kehrel, B.; Wiermann, R. Immunochemical localization of phenylalanine ammonia-lyase and chalcone synthase in anthers (1985), Planta, 163, 183-190.
Organisms: Tulipa hybrid cultivar, Tulipa hybrid cultivar Appeldoorn
Protein: Appeldoorn [Tulipa hybrid cultivar, Tulipa hybrid cultivar Appeldoorn]
Substrates and products: L-Phe -> (E)-cinnamate + NH3 [Tulipa hybrid cultivar, Tulipa hybrid cultivar Appeldoorn]
Source tissue: anther [Tulipa hybrid cultivar]

Vance, C.P.; Bandoni, R.J.; Towers, G.H.N. Further observations on phenylalanine ammonia-lyase in fungi (1975), Phytochemistry, 14, 1513-1514.
Organisms: Armillaria mellea, Clavaria cristata, Fomes subroseus, Phlebia tremellosa, Polyporus adustus, Ramaria secunda, Schizophyllum commune, Sporobolomyces roseus, Steccherinum adustum, Tricladium splendens, Bovista sp.
Protein: weak [Bovista sp.]
Substrates and products: L-Phe -> (E)-cinnamate + NH3 [Schizophyllum commune, Armillaria mellea, Sporobolomyces roseus, Bovista sp., Clavaria cristata, Fomes subroseus, Phlebia tremellosa, Polyporus adustus, Ramaria secunda, Steccherinum adustum, Tricladium splendens]

Sarma, A.D.; Sharma, R. Purification and characterization of UV-B induced phenylalanine ammonia-lyase from rice seedlings (1999), Phytochemistry, 50, 729-737.
Organisms: Oryza sativa
Protein: cv. purple puttu
Natural substrates and products: UV-B light induces a single PAL isoform, which plays an important role in the regulation of the biosynthesis of phenylpropanoid metabolites
Substrates and products: L-Phe -> (E)-cinnamate + NH3
Inhibitors (-): 3,4-dihydroxybenzoate; 4-coumarate; caffeate; Cinnamic acid; ferulate; naringenin; quercetin
KM: 0.5 mM for L-Phe
Source tissue: seedling
Subunits: tetramer (4 * 83000, SDS-PAGE)
Molecular weight: 83000 Da (4 * 83000, SDS-PAGE); 320000 Da (gel filtration)
pH optimum: 8.9
pH range: 7-11 (pH 7: about 50% of maximal activity, pH 11: about 70% of maximal activity)
Temperature optimum: 50 °C

Sarma, A.D.; Sreelakshmi, Y.; Sharma, R. Differential expression and properties of phenylalanine ammonia-lyase isoforms in tomato leaves (1998), Phytochemistry, 49, 2233-2243.
Organisms: Solanum lycopersicum
Natural substrates and products: 3 isoforms, which are differentially induced and affected by metabolites belonging to particular branches of phenylpropanoid pathway
Substrates and products: L-Phe -> (E)-cinnamate + NH3
KM: 0.121 mM for L-Phe (enzyme form PAL-II); 0.465 mM for L-Phe (enzyme form PAL-III); 0.84 mM for L-Phe (enzyme form PAL-I)
Source tissue: leaf
Subunits: tetramer (4 * 80000, SDS-PAGE)
Molecular weight: 80000 Da (4 * 80000, SDS-PAGE); 320000 Da (gel filtration)
pH optimum: 8.8 (enzyme form PAL-II); 9.5 (enzyme form PAL-III); 10.5 (enzyme form PAL-I)
pH range: 7-10.5 (pH 7: about 50% of maximal activity, pH 10.5: about 70% of maximal activity, enzyme form PAL-II); 7-10.5 (pH 7: about 30% of maximal activity, pH 10.5: about 90% of maximal activity, enzyme form PAL-III); 8-11 (pH 8: about 50% of maximal activity, pH 11: about 80% of maximal activity, enzyme form PAL-I)
Purification: 3 isoenzymes: PAL-I, PAL-II and PAL-III

Dubery, I.A. Effect of hydroxylated and methoxylated coumarins on the regulatory properties of phenylalanine ammonia-lyase from Citrus sinensis (1990), Phytochemistry, 29, 2107-2108.
Organisms: Citrus sinensis
Substrates and products: L-Phe -> (E)-cinnamate + NH3
Activators (+): esculetin (activates); fraxetin (activates); scoparone (activates)
Inhibitors (-): scopoletin (increases the negative cooperativity between the substrate binding sites); umbelliferone (increases the negative cooperativity between the substrate binding sites)
Source tissue: flavedo

Jorrin, J.; Dixon, R.A. Stress responses in alfalfa (Medicago sativa L.) (1990), Plant Physiol., 92, 447-455.
Organisms: Medicago sativa
Substrates and products: L-Phe -> (E)-cinnamate + NH3
Inhibitors (-): caffeate; catechin; chlorogenic acid (weak); Cinnamic acid; coumestrol (weak); daidzein (weak); ferulate; formonetin (weak); gallic acid; genistein (weak); genistin (weak); o-hydroxy-trans-cinnamic acid; p-hydroxybenzoate; Sinapic acid (weak)
KM: 0.04 mM for L-Phe (enzyme form 1); 0.07 mM for L-Phe (enzyme form 2); 0.11 mM for L-Phe (enzyme form 3)
Source tissue: cell culture; cell suspension culture
Subunits: x * 78000, SDS-PAGE
Molecular weight: 78000 Da (x * 78000, SDS-PAGE); 311000 Da (gel filtration); 316000 Da (non-denaturing gradient PAGE)
Purification: enzyme form 1, 2 and 3

Campbell, M.M.; Ellis, B.E. Fungal elicitor-mediated responses in pine cell cultures (1992), Plant Physiol., 98, 62-70.
Organisms: Pinus banksiana, Sporidiobolus pararoseus
Natural substrates and products: the enzyme is involved in the lignification of pine suspension cultures in response to an elicitor prepared from an extomycorrhizal fungus [Pinus banksiana]
Substrates and products: L-Phe -> (E)-cinnamate + NH3 [Pinus banksiana, Sporidiobolus pararoseus]
Inhibitors (-): 2-aminoindane-2-phosphonate [Pinus banksiana]; 4-coumarate (0.1 mM, slight) [Pinus banksiana]; 4-coumarate [Sporidiobolus pararoseus]; caffeate (0.1 mM, slight) [Pinus banksiana]; Cinnamic acid (0.1 mM, slight) [Pinus banksiana]; Cinnamic acid [Sporidiobolus pararoseus]
KM: 0.09 mM for L-Phe [Pinus banksiana]
Source tissue: cell culture [Pinus banksiana]; cell suspension culture [Pinus banksiana]
Subunits: tetramer (4 * 77000, SDS-PAGE) [Pinus banksiana]
Molecular weight: 77000 Da (4 * 77000, SDS-PAGE) [Pinus banksiana]; 324000 Da (gel filtration) [Pinus banksiana]; 354000 Da (non-denaturing PAGE) [Pinus banksiana]
pH optimum: 8.8 [Pinus banksiana]

Whetten, R.W.; Sederoff, R.R. Phenylalanine ammonia-lyase from lololly pine (1992), Plant Physiol., 98, 380-386.
Organisms: Pinus taeda
Substrates and products: L-Phe -> (E)-cinnamate + NH3
KM: 0.027 mM for L-Phe
Source tissue: xylem (diffenrentiating secondary xylem)
Subunits: tetramer (4 * 74000, SDS-PAGE)
Molecular weight: 74000 Da (4 * 74000, SDS-PAGE); 280000 Da (gel filtration)

Kim, S.H.; Kronstad, J.W.; Ellis, B.E. Purification and characterization of phenylalanine ammonia-lyase from Ustilago maydis (1996), Phytochemistry, 43, 351-357.
Organisms: Ustilago maydis
Substrates and products: L-Phe -> (E)-cinnamate + NH3; L-tyrosine -> p-coumarate + NH3 (no deamination of L-Tyr)
Metals and ions: no requirement for metal ion cofactors
Inhibitors (-): 2-aminoindane-2-phosphonate; 2-mercaptoethanol (above 25 mM); 8-hydroxyquinoline; Ag+; Cinnamic acid (trans-cinnamate, moderately; trans-cinnamic acid); CN- (NaCN); Cu2+; Hg2+; NaBH4; p-chloromercuribenzoate
KM: 1.05 mM for L-Phe
Post-translational modification: no modification (no glycosylation)
Subunits: tetramer (4 * 80000, SDS-PAGE)
Molecular weight: 80000 Da (4 * 80000, SDS-PAGE); 320000 Da (non-denaturing PAGE)
pH optimum: 8.8-9.2
pH range: 6.8-9.2 (pH 6.5: 50% of maximal activity, pH 8.8-9.2: optimum)
Temperature optimum: 30 °C
Thermal stability: 50 °C (pH 7.0, 10 min, stable); 60 °C (pH 7.0, 10 min, 30% loss of activity); 70 °C (pH 7.0, 10 min, complete loss of activity)
Storage: 4°C, 5% loss of activity after 1 week, 40% loss of activity after 1 month

Minami, E.; Ozeki, Y.; Matsuoka, M.; Koizuka, N.; Tanaka, Y. Structure and some characterization of the gene for phenylalanine ammonia-lyase from rice plants (1989), Eur. J. Biochem., 185, 19-25.
Organisms: Oryza sativa
Substrates and products: L-Phe -> (E)-cinnamate + NH3
Organism: L.cv. Nipponbare

Lim, H.W.; Park, S.S.; Lim, C.J. Purification and properties of phenylalanine ammonia-lyase from leaf mustard (1997), Mol. Cells, 7, 715-720.
Organisms: Brassica juncea
Protein: var. integrifolia
Natural substrates and products: first enzyme in phenylpropanoid biosynthesis
Substrates and products: L-Phe -> (E)-cinnamate + NH3
Activators (+): caffeate (strong activation)
Inhibitors (-): Ca2+ (1 mM, 20% inhibition); Cinnamic acid (trans-cinnamate does not inhibit); Cu2+ (1 mM, 33% inactivation); Zn2+ (1 mM, complete inhibition)
KM: 0.13 mM for L-Phe
Subunits: tetramer (4 * 40000, SDS-PAGE)
Molecular weight: 40000 Da (4 * 40000, SDS-PAGE); 170000 Da (gel filtration)
pH optimum: 9
pH range: 7-10 (pH 7: about 40% of maximal activity, pH 10: about 85% of maximal activity)
Temperature optimum: 45 °C
Temperature range: 30-60 °C (30°C: about 45% of maximal activity, 60°C: about 30% of maximal activity)

Dubery, I.A.; Smit, F. Phenylalanine ammonia-lyase from cotton (Gossypium hirsutum) hypocotyls: properties of the enzyme induced by a Verticillium dahliae phytotoxin (1994), Biochim. Biophys. Acta, 1207, 24-30.
Organisms: Gossypium hirsutum
Substrates and products: L-Phe -> (E)-cinnamate + NH3
Inhibitors (-): (S)-2-aminooxy-3-phenylpropanoic acid; 1-amino-2-phenylethyl-phosphonic acid ((R)-1-amino-2-phenylethyl-phosphonic acid); 2-aminoindane-2-phosphonate; 3,4-dihydroxycinnamic acid; 4-hydroxy-3-methoxycinnamic acid; 4-hydroxycinnamic acid; Aminooxyacetate; benzyl alcohol; beta-phenylethylamine; caffeate; Cinnamic acid; Cinnamonitrile; cinnamyl alcohol; D-Phe; phenylpropiolic acid
Source tissue: hypocotyl (induced by a Verticillium dahliae phytotoxin)
Molecular weight: 332000 Da (gel filtration); 336000 Da (non-denaturing PAGE with 5-10% acrylamide); 337500 Da (non-denaturing PAGE with 4-20% acrylamide)
pH optimum: 8.9
Temperature optimum: 30 °C
Storage: 0-5°C, stable

Lim, H.W.; Sa, J.H.; Kim, T.S.; Park, S.S.; Lim, C.J. Purification and properties of phenylalanine ammonia-lyase from Chinese cabbage (1998), J. Biochem. Mol. Biol., 31, 31-36.
Organisms: Brassica rapa subsp. oleifera
Protein: ssp. napus var. pekinensis
Natural substrates and products: first enzyme in phenylpropanoid biosynthesis
Substrates and products: L-Phe -> (E)-cinnamate + NH3
Activators (+): caffeate (strong activation)
Inhibitors (-): Ca2+; Cu2+; Zn2+
KM: 0.21 mM for L-Phe
Localisation: cytosol
Subunits: tetramer (4 * 38000, SDS-PAGE)
Molecular weight: 38000 Da (4 * 38000, SDS-PAGE)
pH optimum: 8-9
pH range: 7-10 (pH 7: about 30% of maximal activity, pH 10: about 65% of maximal activity)
Temperature optimum: 45 °C
Temperature range: 15-60 °C (15°C: about 25% of maximal activity, 60°C: no activity)

Janas, K.M.; Olechnowicz, D. 1-Amino-3-phenylpropylphosphonic acid, the inhibitor of L-phenylalanine ammonia-lyase activity of higher plants (1994), Acta Biochim. Pol., 41, 191-193.
Organisms: Solanum tuberosum
Natural substrates and products: key enzyme of phenylpropanoid metabolism
Substrates and products: L-Phe -> (E)-cinnamate + NH3
Inhibitors (-): 1-amino-2-phenylethyl-phosphonic acid; 1-amino-3-phenylpropylphosphonate (inhibitory effect is half of that of 1-amino-2-phenylethyl-phosphonic acid)

Appert, C.; Logermann, E.; Hahlbrock, K.; Schmid, J.; Amrhein, N. Structural and catalytic properties of the four phenylalanine ammonia-lyase isoenzymes from parsley (Petroselinum crispum Nym.) (1994), Eur. J. Biochem., 225, 491.
Organisms: Petroselinum crispum
Protein: Nym., 4 isoenzymes: PAL 1, PAL 2, PAL 3, PAL 4
Substrates and products: L-Phe -> (E)-cinnamate + NH3; L-tyrosine -> p-coumarate + NH3 (L-Tyr)
Inhibitors (-): Cinnamic acid ((E)-cinnamate, competitive)
KM: 0.015 mM for L-Phe (isoenzyme PAL-4); 0.0169 mM for L-Phe (isoenzyme PAL-2); 0.0172 mM for L-Phe (isoenzyme PAL-1); 0.0245 mM for L-Phe (isoenzyme PAL-3); 2.3 mM for L-Tyr (isoenzyme PAL-2); 2.5 mM for L-Tyr (isoenzyme PAL-1); 2.6 mM for L-Tyr (isoenzyme PAL-4); 7.8 mM for L-Tyr (isoenzyme PAL-3)
kcat: 0.3 s-1 for L-Tyr (30°C); 22 s-1 for L-Phe (30°C)
Subunits: tetramer (4 * 77828, calöculation from nucleotide sequence)
Molecular weight: 77828 Da (4 * 77828, calöculation from nucleotide sequence); 300000 Da (isoenzyme PAL 1, gel filtration)
pH optimum: 8.5
Temperature optimum: 58 °C
Cloning: fusion proteins with gluthatione S-transferase expressed in Escherichia coli

Hisaminato, H.; Murata, M.; Homma, S. Relationship between the enzymatic browning and phenylalanine ammonia-lyase activity of cut lettuce, and the prevention of browning by inhibitors of polyphenol biosynthesis (2001), Biosci. Biotechnol. Biochem., 65, 1016-1021.
Organisms: Lactuca sativa
Natural substrates and products: L-phenylalanine <=> (E)-cinnamate + NH3
Substrates and products: L-phenylalanine -> (E)-cinnamate + NH3
Inhibitors (-): 2-aminoindane-2-phosphonic acid (inhibition of browning reaction of cut lettuce at 0.01 mM)
Ki: 0.00012 mM for 2-aminoindane-2-phosphonic acid (30°C, pH 8.8)
Names used: PAL

Orsomando, G.; Lorenzi, M.; Ferrari, E.; de Chiara, C.; Spisni, A.; Ruggieri, S. PcF protein from Phytophthora cactorum and its recombinant homologue elicit phenylalanine ammonia lyase activation in tomato (2003), Cell. Mol. Life Sci., 60, 1470-1476.
Organisms: Solanum lycopersicum
Natural substrates and products: L-phenylalanine <=> (E)-cinnamate + NH3
Substrates and products: L-phenylalanine -> (E)-cinnamate + NH3
Activators (+): phytotoxic protein (phytotoxic protein PcF from Phytophthora cactorum induces PAL activity in seedlings)
Source tissue: seedling
Names used: PAL

Gloge, A.; Zon, J.; Kovari, A.; Poppe, L.; Retey, J. Phenylalanine ammonia-lyase: the use of its broad substrate specificity for mechanistic investigations and biocatalysis--synthesis of L-arylalanines (2000), Chem. Eur. J., 6, 3386-3390.
Organisms: Petroselinum crispum
Natural substrates and products: L-phenylalanine <=> (E)-cinnamate + NH3
Substrates and products: 2,3,4,5,6-pentafluoro-L-phenylalanine <=> 2,3,4,5,6-pentafluoro-trans-cinnamate + NH3; 2,6-difluoro-L-phenylalanine <=> 2,6-difluoro-trans-cinnamate + NH3; 2-chloro-L-phenylalanine <=> 2-chloro-trans-cinnamate + NH3; 2-fluoro-L-phenylalanine <=> 2-fluoro-trans-cinnamate + NH3; 3,5-difluoro-L-phenylalanine <=> 3,5-difluoro-trans-cinnamate + NH3; 3-chloro-L-phenylalanine <=> 3-chloro-trans-cinnamate + NH3; 3-fluoro-L-phenylalanine <=> 3-fluoro-trans-cinnamate + NH3; 4-chloro-L-phenylalanine -> 4-chloro-trans-cinnamate + NH3; 4-fluoro-L-phenylalanine <=> 4-fluoro-trans-cinnamate + NH3; beta-(5-pyrimidinyl)-D,L-alanine -> ?; L-phenylalanine -> (E)-cinnamate + NH3 (reaction can be reversed by applying high concentrations of ammonia)
Inhibitors (-): beta-(2-pyrimidinyl)-D,L-alanine (competitive inhibition)
Ki: 7 mM for beta-(2-pyrimidinyl)-D,L-alanine
KM: 0.01 mM for 4-fluoro-L-phenylalanine; 0.033 mM for L-phenylalanine; 0.045 mM for 4-chloro-L-phenylalanine; 0.05 mM for 2-chloro-L-phenylalanine; 0.065 mM for 2-fluoro-L-phenylalanine; 0.076 mM for 2,3,4,5,6-pentafluoro-L-phenylalanine; 0.079 mM for 3-fluoro-L-phenylalanine; 0.085 mM for 2,6-difluoro-L-phenylalanine; 0.094 mM for 3-chloro-L-phenylalanine; 0.159 mM for 3,5-difluoro-L-phenylalanine
Cloning: expression in Escherichia coli
Purification: recombinant PAL
Names used: PAL